Actb (MGI:MGI:87904)
Organism: Mus musculus
Type: Gene Ontology causal activity model

Annotated activities:
- Actb has protein binding; input Panx1 [PMID 20086016]
Other statements:
- Actb (located in brush border) [PMID 33129760]
- Actb (located in cortical cytoskeleton (part of erythrocyte)) [PMID 18723693]
- Actb (located in cytosol (part of fibroblast)) [PMID 15271982]
- Actb (located in cytosol (part of thymocyte)) [PMID 11931770]